# Interleukin-37 complex
Organism: Homo sapiens
Complex Portal accession: CPX-10348
Also called: IL1H4-IL1H4 complex; IL1F7-IL1F7 complex; FIL1Z-FIL1Z complex; IL1RP1-IL1RP1 complex
Assembly: Homodimer

Anti-inflammatory cytokine. Powerful inhibitor of inflammation and immunity. Released in an alarmin-like fashion upon stimulation by monocytes. IL37 is thought to autoregulate its anti-inflammatory effects by transitioning from a dimeric to a monomeric state as it moves away from its site of release. IL37 is predominantly produced by peripheral blood mononuclear cells but its isoforms (IL37a-e) have a variable expression profile in human blood, with IL37B and IL37C (Q9NZH6-3) detected in PBMCs whilst IL37A (Q9NZH6-2) and IL37E (Q9NZH6-5) are not.

Properties: IL37's structure is typical of the IL1 family with a 12-beta strand beta-trefoil fold. IL37 exists as five isoforms (a-e), of which the longest form IL37B is the best characterised. It is thought that proteolytic processing of the N-terminal of precursor IL37 may lead to cytokine activation. The two beta-trefoil fold of IL37 form a head-to-head stable homodimer which inhibitis IL37's bioactivity.

Gene Ontology: cytokine activity (GO:0005125); extracellular space (GO:0005615); negative regulation of inflammatory response (GO:0050728)

Components:
1. IL37 (Interleukin-37, UniProt Q9NZH6), 2 copies

PDB structures: 6NCU
Evidence: physical interaction evidence used in manual assertion (ECO:0000353); wwpdb:5HN1
References: PMID 28783685, PMID 30819901